Integration of Liver Glycogen and Triglyceride NMR Isotopomer Analyses Provides a Comprehensive Coverage of Hepatic Glucose and Fructose Metabolism
Integration of Liver Glycogen and Triglyceride NMR Isotopomer Analyses Provides a Comprehensive Coverage of Hepatic Glucose and Fructose Metabolism. Ivan Viegas, et al. Metabolites. 2022 Nov;12(11):1142. PMC9698123, F1

Metabolic model for the synthesis of glycogen and triglyceride from glucose or fructose in the liver. The model includes glucose-6-phosphate oxidation by the pentose phosphate pathway (PPP) to provide NADPH for conversion of acetyl-CoA to fatty acyl-CoA via de novo lipogenesis. The 13C-enriched glucose and fructose precursors are highlighted in red and the sampled metabolites, glycogen and triglyceride, are highlighted in blue. The metabolite pools whose 13C and 2H enrichments are reported by the sampled metabolites, namely, glucose-6-P, triose-P (dihydroxyacetone phosphate and glyceraldehyde 3-phosphate) and lipogenic acetyl-CoA, are highlighted in boxes. Glycogen synthesis from glucose via glucose-6-P from gluconeogenic precursors, including pyruvate and triose-P sources, is also indicated (direct and indirect pathways, respectively). For simplicity, some metabolic intermediates, as well as ATP/ADP and NAD/NADH interconversions, are not shown. Abbreviations are as follows: DHAP—dihydroxyacetone phosphate; F-1-P—fructose-1-phosphate; F-6-P—fructose 6-phosphate; F-1,6-P2—fructose-1,6-bisphosphate; G-6-P—glucose 6-phosphate; Gly—glyceraldehyde; Gly-3-P—glyceraldehyde 3-phosphate; OA—oxaloacetate; PEP—phophoenolpyruvate; Ru-5-P: ribulose-5-P.
